Automatic matches of the figure's words to Homo sapiens gene names (unchecked): RHOA, VASP, ILK, PTEN, CDC42, CRK, SHE, BAD

Caption: Involvement of ITGA and ITGB receptors in ‘focal adhesion’ and ‘ECM receptor interaction’ from the Kyoto Encyclopaedia of Genes and Genomes pathway database. ECM, extracellular matrix. The figure was obtained from Kanehisa Laboratories.
Paper: SPTBN2 regulates endometroid ovarian cancer cell proliferation, invasion and migration via ITGB4‑mediated focal adhesion and ECM receptor signalling pathway. La Yang, et al. Exp Ther Med. 2023 Jun;25(6). PMC10189743, F5
Pathway figure: Involvement of ITGA and ITGB receptors in ‘focal adhesion’ and ‘ECM receptor interaction’ from the Kyoto Encyclopaedia of Genes and Genomes pathway database
